Ganglioside GQ1b alpha(d20:0)

SwissLipids class SLM:000758577.
Synonyms: N-acetyl-alpha-neuraminosyl-(2->3)-beta-D-galactosyl-(1->3)-[N-acetyl-alpha-neuraminosyl-(2->6)]-N-acetyl-beta-D-galactosaminyl-(1->4)-[N-acetyl-alpha-neuraminosyl-(2->8)-N-acetyl-alpha-neuraminosyl-(2->3)]-beta-D-galactosyl-(1->4)-beta-D-glucosyl-(1<->1')-ceramide(d20:0)(4-)
Parent class: Ganglioside GQ1b alpha
Formula: C91H149N6O55R
SMILES: [C@@]1(O[C@H]2[C@H]([C@H](O[C@H]([C@@H]2O)O[C@@H]3[C@H](O[C@@H](OC[C@@H]([C@@H](CCCCCCCCCCCCCCCCC)O)NC(=O)*)[C@@H]([C@H]3O)O)CO)CO)O[C@H]4[C@@H]([C@H]([C@@H](O)[C@H](O4)CO[C@]5(O[C@]([C@@H]([C@H](C5)O)NC(C)=O)([C@@H]([C@H](O)CO)O)[H])C([O-])=O)O[C@@H]6O[C@@H]([C@@H]([C@@H]([C@H]6O)O[C@]7(O[C@]([C@@H]([C@H](C7)O)NC(C)=O)([C@@H]([C@@H](CO)O)O)[H])C([O-])=O)O)CO)NC(C)=O)(O[C@]([C@H](NC(=O)C)[C@H](C1)O)([C@@H]([C@H](O[C@]8(O[C@]([C@@H]([C@H](C8)O)NC(C)=O)([C@@H]([C@@H](CO)O)O)[H])C([O-])=O)CO)O)[H])C([O-])=O
ChEBI: CHEBI:141714
Lipid structures in the class: 85